RHEA:29159: 3 a menaquinol(in) + nitrite(out) + 2 H(+)(out) = 3 a menaquinone(in) + NH4(+)(out) + 2 H2O(out)

Left side:
- 3 x a menaquinol (inside): POLYMER:9539; formula C11H10O2(C5H8)n, charge (0)(0)n; polymer of CHEBI:18151
- nitrite (outside): CHEBI:16301; formula NO2, charge -1; SMILES O=N[O-]
- 2 x H(+) [hydron] (outside): CHEBI:15378; formula H, charge 1; SMILES [H+]
Right side:
- 3 x a menaquinone (inside): POLYMER:9537; formula C11H8O2(C5H8)n, charge (0)(0)n; polymer of CHEBI:16374
- NH4(+) [ammonium] (outside): CHEBI:28938; formula H4N, charge 1; SMILES [NH4+]
- 2 x H2O [water] (outside): CHEBI:15377; formula H2O, charge 0; SMILES O
Status: approved, transport across a membrane, chemically balanced.

Literature: PMID:8534676
